Glycine biosynthesis in Geobacillus thermodenitrificans (strain NG80-2)

Class: Amino-acid biosynthesis

Sub-pathway: glycine from L-serine
Step 1 of 1: Serine hydroxymethyltransferase, gene glyA (GTNG_3314), UniProt A4ITJ9, EC 2.1.2.1
  (6R)-5,10-methylene-5,6,7,8-tetrahydrofolate + glycine + H2O = (6S)-5,6,7,8-tetrahydrofolate + L-serine [RHEA:15481]
  Cofactors: pyridoxal 5'-phosphate
  Location: Cytoplasm
  Function: Catalyzes the reversible interconversion of serine and glycine with tetrahydrofolate (THF) serving as the one-carbon carrier. This reaction serves as the major source of one-carbon groups required for the biosynthesis of purines, thymidylate, methionine, and other important biomolecules. Also exhibits THF-independent aldolase activity toward beta-hydroxyamino acids, producing glycine and aldehydes, via a retro-aldol mechanism.
  Evidence for the pathway: by sequence model
